MAK5 (SGD:S000000346)
GO-CAM causal activity model. Organism: Saccharomyces cerevisiae S288C.

Annotated activities:
- MAK5 has RNA helicase activity [sequence similarity: PMID 7754712]
- MAK5 acts in ribosomal large subunit biogenesis [mutant phenotype: PMID 7739558]
- MAK5 acts in maturation of 5.8S rRNA from tricistronic rRNA transcript (SSU-rRNA, 5.8S rRNA, LSU-rRNA) [mutant phenotype: PMID 13680366]
- MAK5 acts in maturation of LSU-rRNA from tricistronic rRNA transcript (SSU-rRNA, 5.8S rRNA, LSU-rRNA) [mutant phenotype: PMID 13680366]
Other statements:
- MAK5 (located in nucleolus) [direct assay: PMID 13680366]